Reactions with no subsystem in an organism that the file does not name
Subsystem of Published model iMP429_fixed, a genome-scale metabolic model of an organism that the file does not name. It holds 85 reactions and 60 genes.

1. acetyl CoA C acetyltransferase
   2 Acetyl-CoA => Acetoacetyl-CoA + CoA  (cytosol)

2. acyl carrier protein synthase
   apoprotein + CoA => Acyl carrier Protein + H+ + Adenosine 3',5'-bisphosphate  (cytosol)
   Genes: stu0384 and stu1727

3. Malonyl CoAacyl carrier protein S malonyltransferase
   Acyl carrier Protein + Malonyl-CoA => CoA + Malonyl acyl carrier protein  (cytosol)
   Genes: stu0386

4. Butyryl acyl carrier proteinmalonyl acyl carrier proteinC acyltransferase decarboxylating
   Butyryl acyl carrier protein + H+ + Malonyl acyl carrier protein => 3 Oxohexanoyl acyl carrier protein + Acyl carrier Protein + CO2  (cytosol)
   Genes: stu0388

5. 3R 3 Hydroxyhexanoyl acyl carrier proteinNADP oxidoreductase
   3 Oxohexanoyl acyl carrier protein + H+ + NADPH => R 3 Hydroxyhexanoyl acp + NADP+  (cytosol)
   Genes: stu0387

6. 3R 3 Hydroxybutanoyl acyl carrier protein hydro lyase
   R 3 Hydroxyhexanoyl acp => trans Hex 2 enoyl acp + H2O  (cytosol)
   Genes: stu0390

7. Hexanoyl acyl carrier proteinmalonyl CoA C acyltransferase
   trans Hex 2 enoyl acp + H+ + NADH => Hexanoyl acyl carrier protein + NAD+  (cytosol)

8. Hexanoyl acyl carrier proteinmalonyl acyl carrier protein C acyltransferase
   H+ + Hexanoyl acyl carrier protein + Malonyl acyl carrier protein => 3 Oxooctanoyl acyl carrier protein + Acyl carrier Protein + CO2  (cytosol)
   Genes: stu0388

9. 3R 3 Hydroxyoctanoyl acyl carrier proteinNADP oxidoreductase
   3 Oxooctanoyl acyl carrier protein + H+ + NADPH => R 3 Hydroxyoctanoyl acyl carrier protein + NADP+  (cytosol)
   Genes: stu0387

10. 3R 3 Hydroxybutanoyl acyl carrier protein hydro lyase
   R 3 Hydroxyoctanoyl acyl carrier protein => trans Oct 2 enoyl acp + H2O  (cytosol)
   Genes: stu0390

11. Octanoyl acyl carrier proteinmalonyl CoA C acyltransferase
   trans Oct 2 enoyl acp + H+ + NADH => NAD+ + Octanoyl acyl carrier protein  (cytosol)

12. Octanoyl acyl carrier proteinmalonyl acyl carrier protein C acyltransferase decarboxylating
   H+ + Malonyl acyl carrier protein + Octanoyl acyl carrier protein => 3 Oxodecanoyl acyl carrier protein + Acyl carrier Protein + CO2  (cytosol)
   Genes: stu0388

13. 3R 3 Hydroxydecanoyl acyl carrier proteinNADP oxidoreductase
   3 Oxodecanoyl acyl carrier protein + H+ + NADPH => 3R 3 Hydroxydecanoyl acyl carrier protein + NADP+  (cytosol)
   Genes: stu0387

14. 3R 3 Hydroxybutanoyl acyl carrier protein hydro lyase
   3R 3 Hydroxydecanoyl acyl carrier protein => trans Dec 2 enoyl acyl carrier protein + H2O  (cytosol)
   Genes: stu0390

15. Decanoyl acyl carrier proteinmalonyl CoA C acyltransferase
   trans Dec 2 enoyl acyl carrier protein + H+ + NADH => Decanoyl acyl carrier protein + NAD+  (cytosol)

16. Decanoyl acyl carrier proteinmalonyl acyl carrier protein C acyltransferase
   Decanoyl acyl carrier protein + H+ + Malonyl acyl carrier protein => 3 Oxododecanoyl acyl carrier protein + Acyl carrier Protein + CO2  (cytosol)
   Genes: stu0388

17. 3R 3 Hydroxydodecanoyl acyl carrier proteinNADP oxidoreductase
   3 Oxododecanoyl acyl carrier protein + H+ + NADPH => R 3 Hydroxydodecanoyl acyl carrier protein + NADP+  (cytosol)
   Genes: stu0387

18. 3R 3 Hydroxybutanoyl acyl carrier protein hydro lyase
   R 3 Hydroxydodecanoyl acyl carrier protein => trans Dodec 2 enoyl acyl carrier protein + H2O  (cytosol)
   Genes: stu0390

19. Dodecanoyl acyl carrier protein malonyl CoA C acyltransferase
   trans Dodec 2 enoyl acyl carrier protein + H+ + NADH => Dodecanoyl acyl carrier protein + NAD+  (cytosol)

20. Dodecanoyl acyl carrier proteinmalonyl acyl carrier protein C acyltransferase
   Dodecanoyl acyl carrier protein + H+ + Malonyl acyl carrier protein => 3 Oxotetradecanoyl acyl carrier protein + Acyl carrier Protein + CO2  (cytosol)
   Genes: stu0388

21. 3R 3 Hydroxytetradecanoyl acyl carrier proteinNADP oxidoreductase
   3 Oxotetradecanoyl acyl carrier protein + H+ + NADPH => 3R 3 Hydroxytetradecanoyl acyl carrier protein + NADP+  (cytosol)
   Genes: stu0387

22. 3R 3 Hydroxypalmitoyl acyl carrier protein hydro lyase
   3R 3 Hydroxytetradecanoyl acyl carrier protein => trans Tetradec 2 enoyl acyl carrier protein + H2O  (cytosol)
   Genes: stu0390

23. Fatty acid enoyl isomerase FabM reaction
   trans Tetradec 2 enoyl acyl carrier protein <=> cis Tetradec 2 enoyl acyl carrier protein  (cytosol)

24. 1 Acyl glycerol 3 phosphate acyltransferase lactis specific specific
   0.03 cis Hexadec 2 enoyl acyl carrier protein + 0.44 cis Octadec 2 enoyl acyl carrier protein + 0.005 cis Tetradec 2 enoyl acyl carrier protein + 0.01 1 Acyl sn glycerol 3 phosphate lactis specific + 0.13 cyclopropanoyl octadecanoyl acyl carrier protein + 0.295 Hexadecanoyl acyl carrier protein + 0.01 Octadecanoyl acyl carrier protein + 0.09 Tetradecanoyl acyl carrier protein => Acyl carrier Protein + 0.01 phosphatidic acid Lactis specific  (cytosol)
   Genes: stu1563

25. CDP Diacylglycerol synthetase Lactis specific
   CTP + H+ + 0.01 phosphatidic acid Lactis specific <=> 0.01 CDPdiacylglycerol lactis specific + Diphosphate  (cytosol)
   Genes: stu0198

26. Phosphatidylglycerol synthase lactis specific
   0.01 CDPdiacylglycerol lactis specific + Glycerol 3-phosphate <=> CMP + H+ + 0.01 Phosphatidylglycerophosphate lactis specific  (cytosol)
   Genes: stu2010

27. Phosphatidylglycerol phosphate phosphatase Lactis specific
   H2O + 0.01 Phosphatidylglycerophosphate lactis specific => 0.01 Phospatidylglycerol Lactis specific + phosphate  (cytosol)

28. Cardiolipin Synthase lactis specific
   0.02 Phospatidylglycerol Lactis specific <=> 0.01 Cardiolipin lactis specific + Glycerol  (cytosol)
   Genes: stu1305

29. biomass equation STU specific
   0.24804 Polysaccharide units Lactis specific + 3.2e-05 DNA of S thermophilus + 0.000148 Lipoteichoic acid n16 with 0 38 ala and 062 gal + 0.12447 peptidoglycan + 0.002332 protein for S thermophilus CNRZ1066 + 0.002674 RNA biosynthesis lactis + 18.15 ATP(4-) + 0.000241 Cardiolipin lactis specific + 0.00018 CoA + 0.000172 diglucosyl 1 2 diacylglycerol + 1e-05 FAD + 18.15 H2O + 2.4e-05 1 lysyl phosphatidyl glycerol lactis specific + 2.3e-05 monoglucosyl 1 2 diacylglycerol + 0.0018 NAD+ + 0.000107 Phospatidylglycerol Lactis specific + 1e-05 5,6,7,8-Tetrahydrofolate + 1e-05 Thiamine diphosphate + 1.8e-05 Undecaprenyl diphosphate => 18.15 ADP + 18.15 H+ + 18.15 phosphate  (cytosol)

30. lysylphosphatidyl glycerol synthetase
   L-Lysine-tRNA (Lys) + 0.01 Phospatidylglycerol Lactis specific => 0.01 1 lysyl phosphatidyl glycerol lactis specific + tRNA(Lys)  (cytosol)

31. Lipoteichoic acid synthase LPL specific
   0.01 diglucosyl 1 2 diacylglycerol + 0.16 Phospatidylglycerol Lactis specific => 0.16 1 2 diacylglycerol lactis specific + 0.01 Lipoteichoic acid n16 Lactis specific  (cytosol)

32. 1 2 diacylglycerol 3 glucosyltransferase Lactis specific
   0.01 1 2 diacylglycerol lactis specific + 2 UDPglucose => 0.01 diglucosyl 1 2 diacylglycerol + 2 H+ + 2 UDP  (cytosol)
   Genes: stu1485 and stu0569 and stu0570

33. Diacylglycerol kinase Lactis specific
   0.01 1 2 diacylglycerol lactis specific + ATP(4-) => ADP + H+ + 0.01 phosphatidic acid Lactis specific  (cytosol)
   Genes: stu0618

34. phosphatidic acid phosphatase
   H2O + 0.01 phosphatidic acid Lactis specific => 0.01 1 2 diacylglycerol lactis specific + phosphate  (cytosol)

35. UDP glucosyltransferase monoacylglycerol
   0.01 1 2 diacylglycerol lactis specific + UDPglucose => H+ + 0.01 monoglucosyl 1 2 diacylglycerol + UDP  (cytosol)

36. UDP glucosyltransferase diacylglycerol
   0.01 monoglucosyl 1 2 diacylglycerol + UDPglucose => 0.01 diglucosyl 1 2 diacylglycerol + H+ + UDP  (cytosol)

37. D Alanine lipoteichoic acid ligase
   0.01 Lipoteichoic acid n16 Lactis specific + 6 D-Alanine + 6 ATP(4-) => 0.01 Lipoteichoic acid n16 with 038 ala substitutions + 6 ADP + 6 phosphate  (cytosol)
   Genes: stu0761 and stu0762 and stu0763 and stu0764 and stu0760

38. Galactose lipoteichoic acid ligase
   0.01 Lipoteichoic acid n16 with 038 ala substitutions + 9.8 UDPgalactose => 0.01 Lipoteichoic acid n16 with 0 38 ala and 062 gal + 9.8 H+ + 9.8 UDP  (cytosol)
   Genes: stu0413

39. glycerol 3 phosphate acyltransferase Lactis specific
   0.03 cis Hexadec 2 enoyl acyl carrier protein + 0.44 cis Octadec 2 enoyl acyl carrier protein + 0.005 cis Tetradec 2 enoyl acyl carrier protein + 0.13 cyclopropanoyl octadecanoyl acyl carrier protein + Glycerol 3-phosphate + 0.295 Hexadecanoyl acyl carrier protein + 0.01 Octadecanoyl acyl carrier protein + 0.09 Tetradecanoyl acyl carrier protein => Acyl carrier Protein + 0.01 1 Acyl sn glycerol 3 phosphate lactis specific  (cytosol)

40. Tetradecanoyl acyl carrier proteinmalonyl CoA C acyltransferase
   trans Tetradec 2 enoyl acyl carrier protein + H+ + NADH => NAD+ + Tetradecanoyl acyl carrier protein  (cytosol)

41. Tetradecanoyl acyl carrier proteinmalonyl acyl carrier protein C acyltransferase
   H+ + Malonyl acyl carrier protein + Tetradecanoyl acyl carrier protein => 3 Oxohexadecanoyl acp + Acyl carrier Protein + CO2  (cytosol)
   Genes: stu0388

42. 3R 3 Hydroxypalmitoyl acyl carrier proteinNADP oxidoreductase
   3 Oxohexadecanoyl acp + H+ + NADPH => 3R 3 Hydroxypalmitoyl acyl carrier protein + NADP+  (cytosol)
   Genes: stu0387

43. 3R 3 Hydroxypalmitoyl acyl carrier protein hydro lyase
   3R 3 Hydroxypalmitoyl acyl carrier protein => trans Hexadec 2 enoyl acyl carrier protein + H2O  (cytosol)
   Genes: stu0390

44. Fatty acid enoyl isomerase FabM reaction
   trans Hexadec 2 enoyl acyl carrier protein <=> cis Hexadec 2 enoyl acyl carrier protein  (cytosol)

45. Hexadecanoyl acyl carrier proteinmalonyl CoA C acyltransferase
   trans Hexadec 2 enoyl acyl carrier protein + H+ + NADH => Hexadecanoyl acyl carrier protein + NAD+  (cytosol)

46. Hexadecanoyl acyl carrier proteinmalonyl acyl carrier protein C acyltransferase
   H+ + Hexadecanoyl acyl carrier protein + Malonyl acyl carrier protein => 3 Oxooctadecanoyl acp + Acyl carrier Protein + CO2  (cytosol)
   Genes: stu0388

47. 3R 3 Hydroxyoctadecanoyl acyl carrier proteinNADP oxidoreductase
   3 Oxooctadecanoyl acp + H+ + NADPH => 3R 3 Hydroxyoctadecanoyl acyl carrier protein + NADP+  (cytosol)
   Genes: stu0387

48. 3R 3 Hydroxyoctadecanoyl acyl carrier protein hydro lyase
   3R 3 Hydroxyoctadecanoyl acyl carrier protein => trans Octadec 2 enoyl acyl carrier protein + H2O  (cytosol)
   Genes: stu0390

49. Fatty acid enoyl isomerase FabM reaction 181
   trans Octadec 2 enoyl acyl carrier protein <=> cis Octadec 2 enoyl acyl carrier protein  (cytosol)

50. cyclopropane fatty acid synthase n180
   cis Octadec 2 enoyl acyl carrier protein + S-Adenosyl-L-methionine => S-Adenosyl-L-homocysteine + cyclopropanoyl octadecanoyl acyl carrier protein + H+  (cytosol)
   Genes: stu0128

51. Octadecanoyl acyl carrier proteinmalonyl CoA C acyltransferase
   trans Octadec 2 enoyl acyl carrier protein + H+ + NADH => NAD+ + Octadecanoyl acyl carrier protein  (cytosol)

52. beta ketoacyl ACP synthase III
   Acetyl-CoA + H+ + Malonyl acyl carrier protein => Acetoacetyl acyl carrier protein + CO2 + CoA  (cytosol)
   Genes: stu0382

53. 3R 3 Hydroxybutanoyl acyl carrier proteinNADP oxidoreductase
   Acetoacetyl acyl carrier protein + H+ + NADPH => 3R 3 Hydroxybutanoyl acyl carrier protein + NADP+  (cytosol)
   Genes: stu0387

54. 3R 3 Hydroxybutanoyl acyl carrier protein hydro lyase
   3R 3 Hydroxybutanoyl acyl carrier protein => But 2 enoyl acyl carrier protein + H2O  (cytosol)
   Genes: stu0390

55. Butyryl acyl carrier proteinmalonyl CoA C acyltransferase
   But 2 enoyl acyl carrier protein + H+ + NADH => Butyryl acyl carrier protein + NAD+  (cytosol)

56. acetyl diaminopimelate deacetylase
   N6 Acetyl LL 2 6 diaminoheptanedioate + H2O + H+ => LL-2,6-Diaminoheptanedioate + Acetate  (cytosol)
   Genes: stu1838

57. O Acetyl L homoserine acetate lyase adding methanethiol
   O-Acetyl-L-homoserine + Hydrogen sulfide <=> Acetate + H+ + L-Homocysteine  (cytosol)
   Genes: stu0987

58. adenylosuccinate lyase
   N6-(1,2-Dicarboxyethyl)-AMP => AMP + Fumarate  (cytosol)
   Genes: stu0045

59. fumarate reductase NADH
   Fumarate + H+ + NADH <=> NAD+ + Succinate  (cytosol)

60. adenylosuccinate lyase
   (S)-2-[5-Amino-1-(5-phospho-D-ribosyl)imidazole-4-carboxamido]succinate => 5-Amino-1-(5-Phospho-D-ribosyl)imidazole-4-carboxamide + Fumarate  (cytosol)
   Genes: stu0045

61. apolipoprotein N acyl transferase
   Acetyl-CoA + H2O + 2,3,4,5-Tetrahydrodipicolinate <=> N Acetyl L 2 amino 6 oxopimelate + CoA  (cytosol)
   Genes: stu1839

62. CPS synthase complex LLA specific
   dTDP 6 deoxy L mannose + 4 H2O + 2 UDPglucose + UDPgalactose <=> Polysaccharide units Lactis specific + dTDP + 5 H+ + 2 UDP + UMP  (cytosol)

63. dihydoorotic acid dehydrogenase
   (S)-Dihydroorotate + O2 <=> Hydrogen peroxide + Orotate  (cytosol)
   Genes: (stu0954 and stu0955) or stu1207

64. 3 dehydroquinate dehydratase
   3-Dehydroquinate <=> 3-Dehydroshikimate + H2O  (cytosol)
   Genes: stu0638

65. DNA synthesis STU specific
   1.37 ATP(4-) + 0.305 dATP + 0.195 dCTP + 0.195 dGTP + 0.305 dTTP + 1.37 H2O => 0.001 DNA of S thermophilus + 1.37 ADP + 1.37 H+ + 1.37 phosphate + Diphosphate  (cytosol)

66. aldose 1 epimerase
   D-Galactose <=> alpha D galactose  (cytosol)
   Genes: stu1399

67. galactokinase
   alpha D galactose + ATP(4-) => ADP + alpha-D-Galactose 1-phosphate + H+  (cytosol)
   Genes: stu1402

68. glutamyl tRNA Gln L glutamine amido ligase ADP forming
   ATP(4-) + L-Glutamine + L-Glutamyl-tRNA(Glu) + H2O <=> ADP + L-Glutaminyl-tRNA(Gln) + L-Glutamate + H+ + phosphate  (cytosol)
   Genes: stu1626 and stu1625 and stu1627

69. protein synthesis for thermophilus CNRZ1066
   0.082 L-Alanyl-tRNA(Ala) + 0.023 L-Arginyl-tRNA(Arg) + 0.08 L-Asparaginyl-tRNA(Asn) + 0.054 L-Aspartyl-tRNA(Asp) + 0.306 ATP(4-) + 0.006 L-Cysteinyl-tRNA(Cys) + 0.093 L-Glutaminyl-tRNA(Gln) + 0.025 L-Glutamyl-tRNA(Glu) + 0.054 Glycyl-tRNA(Gly) + 2 GTP + 2.306 H2O + 0.017 L-Histidyl-tRNA(His) + 0.036 L-Isoleucyl-tRNA(Ile) + 0.072 L-Leucyl-tRNA(Leu) + 0.051 L-Lysine-tRNA (Lys) + 0.015 L-Methionyl-tRNA (Met) + 0.031 L-Phenylalanyl-tRNA(Phe) + 0.128 L-Prolyl-tRNA(Pro) + 0.058 L-Seryl-tRNA(Ser) + 0.044 L-Threonyl-tRNA(Thr) + 0.047 L-Tryptophanyl-tRNA(Trp) + 0.032 L-Tyrosyl-tRNA(Tyr) + 0.052 L-Valyl-tRNA(Val) => 0.001 protein for S thermophilus CNRZ1066 + 0.306 ADP + 2 GDP + 2.306 H+ + 2.306 phosphate + 0.082 tRNA(Ala) + 0.023 tRNA(Arg) + 0.08 tRNA(Asn) + 0.054 tRNA(Asp) + 0.006 tRNA(Cys) + 0.118 tRNA (Glu) + 0.054 tRNA(Gly) + 0.017 tRNA(His) + 0.036 tRNA(Ile) + 0.072 tRNA(Leu) + 0.051 tRNA(Lys) + 0.015 tRNA(Met) + 0.031 tRNA(Phe) + 0.128 tRNA(Pro) + 0.058 tRNA(Ser) + 0.044 tRNA(Thr) + 0.047 tRNA(Trp) + 0.032 tRNA(Tyr) + 0.052 tRNA(Val)  (cytosol)

70. Glucose lipoteichoic acid ligase
   0.01 lipoteichoic acid n25 LPL specific + 25 UDPglucose => 0.01 Lipoteichoic acid n25 with glucose residues LPL specific + 25 H+ + 25 UDP  (cytosol)

71. Glucose ribitol teichoic acid ligase
   teichoic acid containing ribitol P + 25 UDPglucose => ribitol teichoic acid n25 with glucose substitutions + 25 H+ + 25 UDP  (cytosol)

72. nicotinamidase reversible
   H2O + Nicotinamide <=> Nicotinate + Ammonium  (cytosol)
   Genes: stu1634

73. nicotinate nucleotide adenylyltransferase
   ATP(4-) + H+ + Nicotinate D-ribonucleotide => Deamino-NAD+ + Diphosphate  (cytosol)
   Genes: stu1619

74. NADH oxidase H2O forming
   2 H+ + 2 NADH + O2 => 2 H2O + 2 NAD+  (cytosol)
   Genes: stu1281

75. pyrroline 5 carboxylate reductase
   1-Pyrroline-5-carboxylate + 2 H+ + NADPH <=> NADP+ + L-Proline  (cytosol)
   Genes: stu1852

76. milk derived peptidolysis
   H2O + 0.001 average milk derived peptide => 0.032 L-Alanine + 0.031 L-Arginine + 0.076 L-Aspartate + 0.014 L-Cysteine + 0.224 L-Glutamate + 0.017 Glycine + 0.024 L-Histidine + 0.041 L-Isoleucine + 0.09 L-Leucine + 0.076 L-Lysine + 0.023 L-Methionine + 0.054 L-Phenylalanine + 0.088 L-Proline + 0.058 L-Serine + 0.043 L-Threonine + 0.008 L-Tryptophan + 0.046 L-Tyrosine + 0.055 L-Valine  (cytosol)

77. MoaDcysteine sulfur transferase
   MPT synthase small subunit MoaD + ATP(4-) + L-Cysteine + H2O => MPT synthase sulfurylated small subunit MoaD SH + AMP + Diphosphate + L-Serine  (cytosol)
   Genes: (stu0545 and ((stu0411 and stu0412) or stu0953)) or (stu1461 and stu0545)

78. O acetylhomoserine lysase L cysteine
   O-Acetyl-L-homoserine + L-Cysteine => Acetate + L_Cystathionine + H+  (cytosol)
   Genes: stu0352

79. peptidoglycan glycosyltransferase
   Undecaprenyl-diphospho-N-acetylmuramoyl-(N-acetylglucosamine)-L-alanyl-D-glutamyl-L-lysyl-D-alanyl-D-alanine => peptidoglycan + Undecaprenyl diphosphate  (cytosol)
   Genes: ((stu0496 or stu0869 or stu0117) and (stu1155 or stu0596) and stu0230 and stu0212 and stu0613) or (stu1155 or stu0596) or ((stu0496 or stu0869 or stu0117) and (stu1155 or stu0596) and stu0230 and stu0212 and stu1701) or stu0230 or stu1869 or stu0080

80. pyruvate oxidase
   H+ + O2 + phosphate + pyruvate => Acetyl phosphate + CO2 + Hydrogen peroxide  (cytosol)

81. precursor Z synthase
   GTP => Precursor Z in molybdenum cofactor biosynthesis + Diphosphate  (cytosol)
   Genes: stu0920

82. RNA synthesis lactis specific
   0.66 ATP(4-) + 0.2 CTP + 0.32 GTP + 0.4 H2O + 0.22 UTP => 0.01 RNA biosynthesis lactis + 0.4 ADP + 0.4 H+ + 0.4 phosphate + Diphosphate  (cytosol)

83. sucrose 6 phosphate hydrolase
   H2O + Sucrose 6-phosphate => phosphate + Sucrose  (cytosol)
   Genes: stu1735

84. thymidine kinase GTPThymidine
   GTP + Thymidine => dTMP + GDP + H+  (cytosol)
   Genes: stu0751

85. undecaprenol kinase
   ATP(4-) + Undecaprenol => ADP + H+ + Undecaprenyl phosphate  (cytosol)
   Genes: stu0160